Pathway figure: Mannose metabolic pathway
Paper: PMC3963023
